A lipid-related gene of Rattus norvegicus (LIPID MAPS Proteome Database).

EC Number: 2.4.99.4
KEGG pathways: Glycosaminoglycan biosynthesis - keratan sulfate; Glycosphingolipid biosynthesis - ganglio series; Glycosphingolipid biosynthesis - globo series; Metabolic pathways; Mucin type O-Glycan biosynthesis
Reactome pathways: Asparagine N-linked glycosylation; Biosynthesis of the N-glycan precursor (dolichol lipid-linked oligosaccharide, LLO) and transfer to a nascent protein; Disease; Glycogen storage diseases; Glycosaminoglycan metabolism; Keratan sulfate biosynthesis; Keratan sulfate/keratin metabolism; Metabolism; Metabolism of carbohydrates; Metabolism of proteins; MPS I - Hurler syndrome; MPS II - Hunter syndrome; MPS IIIA - Sanfilippo syndrome A; MPS IIIB - Sanfilippo syndrome B; MPS IIIC - Sanfilippo syndrome C; MPS IIID - Sanfilippo syndrome D; MPS IV - Morquio syndrome A; MPS IV - Morquio syndrome B; MPS IX - Natowicz syndrome; MPS VII - Sly syndrome; MPS VI - Maroteaux-Lamy syndrome; Mucopolysaccharidoses; Myoclonic epilepsy of Lafora; O-linked glycosylation; O-linked glycosylation of mucins; Post-translational protein modification; Sialic acid metabolism; Synthesis of substrates in N-glycan biosythesis; Termination of O-glycan biosynthesis
GO function: beta-galactoside (CMP) alpha-2,3-sialyltransferase activity (IEA)
GO process: protein glycosylation (IEA)
GO component: integral component of Golgi membrane (IEA)
Domains: Glycosyl transferase, family 29; Sialyltransferase

Together, these records describe St3gal1, ST3 beta-galactoside alpha-2,3-sialyltransferase 1 (Rattus norvegicus).